Organism: Pseudomonas aeruginosa PAO1
Location: Cytoplasmic Membrane
General function: cellular response to DNA damage stimulus, positive regulation of programmed cell death, autolysis

## Gene Ontology
Process: cellular response to DNA damage stimulus; positive regulation of programmed cell death; autolysis

Protein: hypothetical protein (PA0907)